TRIM11 (tripartite motif containing 11)
Homo sapiens, UbiBrowser, known E3 ligase substrates

E3 family: RING

Substrates (11):
- ARX (aristaless related homeobox): PMID 18248090
- AXIN1 (axin 1): ONCLUSIONS: Together all, the results suggested that TRIM11 may be an oncogene in lymphomas, which involving the activation of the beta-catenin signaling and the ubiquitination degradation of Axin1.; PMID 31786079
- CCDC88C (coiled-coil and HOOK domain protein 88C): TRIM11 associated with Daple and promoted Daple ubiquitin-mediated degradation in a p62-selective autophagic manner, further upregulating beta-catenin expression to induce ABCC9 expression by directly binding to the ABCC9 promoter; PMID 32382014
- DUSP6 (dual specificity phosphatase 6): Therefore, TRIM11 might suppress the translation of DUSP6 via improving its ubiquitination; PMID 31950060
- ESR1 (estrogen receptor 1): Further mechanistic analysis indicates that the RING domain of TRIM11 interacted with the N terminal of ERalpha in the cytoplasm and promotes its mono-ubiquitination, thus enhances ERalpha protein stability; PMID 32599554
- HTT (huntingtin): PMID 18248090
- MED15 (mediator complex subunit 15): PMID 22199232
- MTRNR2L1 (MT-RNR2 like 1 (pseudogene)): PMID 12670303
- PAX6 (paired box 6): Here, we report that Trim11, a member of the TRIM/RBCC protein family of E3 ubiquitin ligases, interacts with Pax6 and mediates Pax6 degradation via the ubiquitin-proteasome system; PMID 18628401
- PHLPP1 (PH domain and leucine rich repeat protein phosphatase 1): Results that obtained from co-immunoprecipitation (Co-IP) and ubiquitination assay demonstrated TRIM11 interacted with PHLPP1 and promoted its ubiquitination in chordoma cells; PMID 31719797
- SLC6A4 (solute carrier family 6 member 4): PMID 22199232
